Type: synthetic organic

Targets:
1. RAR-related orphan receptor-α [RORA] (agonist, inverse agonist, selective; pKi 6.8; human; PMID 21499262)
2. RAR-related orphan receptor-γ [RORC] (agonist, inverse agonist, selective; pKi 6.9; human; PMID 21499262)

Ligand: SR1001